Manniflavanone
KEGG compound C09763

[Properties]
  Formula: C30H22O13
  Exact mass: 590.1060
  Mol weight: 590.49

[Classification]
  Lipids > PK  Polyketides > PK12 Flavonoids > PK1204 Biflavonoids and polyflavonoids
  Phytochemical compounds > Flavonoids > Complex flavonoids > Biflavonoids and polyflavonoids

[Cross-references]
  CAS: 73428-17-8
  PubChem: 11951
  LIPIDMAPS: LMPK12040007
  KNApSAcK: C00000978
  NIKKAJI: J295.224F
